Reaction: 3-Hydroxybutyrate <-> 3-Hydroxybutyrate (SABIO-RK)

Mus musculus: enzyme, Slc16a1 (P53986). Source: The kinetics, substrate and inhibitor specificity of the lactate transporter of Ehrlich-Lettre tumour cells studied with the intracellular pH indicator BCECF (PMID 7818477).
  3-Hydroxybutyrate => 3-Hydroxybutyrate; tissue Ehrlich ascites tumor cell; pH 7.4, 25 °C; Km(3-Hydroxybutyrate) 0.0125 ± 0.00026 M, Vmax 0.00026 ± 1.167e-05 M s^-1, rate const. 0.00105 ± 3.333e-05 s^-1